Organism: Corynebacterium jeikeium (strain K411)

Member: Pyridoxal 5'-phosphate synthase subunit PdxT, gene pdxT (jk1058), UniProt Q4JVD5, EC 4.3.3.6, 3.5.1.2
  aldehydo-D-ribose 5-phosphate + D-glyceraldehyde 3-phosphate + L-glutamine = pyridoxal 5'-phosphate + L-glutamate + phosphate + 3 H2O + H(+) [RHEA:31507]
  L-glutamine + H2O = L-glutamate + NH4(+) [RHEA:15889]
  Evidence for the pathway: by sequence model

Pathway: pyridoxal 5'-phosphate biosynthesis (cofactor biosynthesis) in Corynebacterium jeikeium (strain K411).
